Network: KSHV vIL-6 to Jak-STAT signaling pathway
KEGG network element N00181, Homo sapiens
Type: Pathogen

[Definition]
vIL6 -> IL6ST -> JAK2 -> STAT3

[Steps]
(1) vIL6 activates IL6ST.
(2) IL6ST activates JAK2.
(3) JAK2 activates STAT3.

[Perturbants]
* K21670 (vIL6)  vIL6; KSHV interleukin 6

[Genes]
* IL6ST; interleukin 6 signal transducer (GeneID 3572)
* JAK2; Janus kinase 2 (GeneID 3717)
* STAT3; signal transducer and activator of transcription 3 (GeneID 6774)

[Network maps]
* JAK-STAT signaling (nt06518)
* JAK-STAT signaling (cancer) (nt06219)
* Kaposi sarcoma-associated herpesvirus (KSHV) (nt06164)

[Pathways]
* Kaposi sarcoma-associated herpesvirus infection (hsa05167)

[Diseases]
* Kaposi sarcoma (H00041)

[References]
* Wu J et al. Kaposi's sarcoma-associated herpesvirus (KSHV) vIL-6 promotes cell proliferation and migration by upregulating DNMT1 via STAT3 activation. PLoS One 9:e93478 (2014) doi:10.1371/journal.pone.0093478
* Sodhi A et al. Viral hijacking of G-protein-coupled-receptor signalling networks. Nat Rev Mol Cell Biol 5:998-1012 (2004) doi:10.1038/nrm1529
* Morris VA et al. The KSHV viral IL-6 homolog is sufficient to induce blood to lymphatic endothelial cell differentiation. Virology 428:112-20 (2012) doi:10.1016/j.virol.2012.03.013
